FruR regulon
Serratia proteamaculans 568, RegPrecise 3

Biological process: Central carbohydrate metabolism
Effector: Fructose-1-phosphate; Fructose-1,6-diphosphate
Regulator family: LacI
Regulator locus tag: Spro_0750
Regulog: FruR - Enterobacteriales
Regulator type: Transcription factor
Regulation mode: activator (repressor)
Size: 41 genes in 18 operons
Method: comparative genomics reconstruction; positions are relative to the first gene's start codon

Regulated operons:
Operon adhE
  Site: GCTGAATGGTGTCAGC at -301 (score 4.7)
  adhE (Spro_2704): Alcohol dehydrogenase (EC 1.1.1.1); Acetaldehyde dehydrogenase (EC 1.2.1.10)
Operon fruB-fruK-fruA
  Site: GCTGAAACGATTCAAT at -35 (score 5.3)
  fruB (Spro_3230): Fructose-specific phosphocarrier protein HPr (EC 2.7.1.69) / PTS system, fructose-specific IIA component (EC 2.7.1.69)
  fruK (Spro_3229): 1-phosphofructokinase (EC 2.7.1.56)
  fruA (Spro_3228): PTS system, fructose-specific IIB component (EC 2.7.1.69) / PTS system, fructose-specific IIC component (EC 2.7.1.69)
Operon pfkA
  Site: CTTGAATCAATTCAGC at -141 (score 4.9)
  pfkA (Spro_4807): 6-phosphofructokinase (EC 2.7.1.11)
Operon pckA
  Site: GCTGAATCCGGTCAGC at -151 (score 4.1)
  pckA (Spro_2098): Phosphoenolpyruvate carboxykinase [ATP] (EC 4.1.1.49)
Operon pykF
  Site: GTTGAATGGTTTCAGC at -239 (score 5.1)
  pykF (Spro_2187): Pyruvate kinase (EC 2.7.1.40)
Operon ppsA
  Site: GGTTGATCGATTCACC at -132 (score 4.4)
  ppsA (Spro_2174): Phosphoenolpyruvate synthase (EC 2.7.9.2)
Operon glk
  Site: GCTGAAACGTTTTTTG at -127 (score 3.9)
  glk (Spro_3407): Glucokinase (EC 2.7.1.2)
Operon nirB-nirD-nirC-cysG
  Site: ACTGGCTCGTTTCAGC at -169 (score 4.3)
  nirB (Spro_4595): Nitrite reductase [NAD(P)H] large subunit (EC 1.7.1.4)
  nirD (Spro_4596): Nitrite reductase [NAD(P)H] small subunit (EC 1.7.1.4)
  nirC (Spro_4597): FNT family, nitrite transport protein
  cysG (Spro_4598): Siroheme synthase / Precorrin-2 oxidase (EC 1.3.1.76) / Sirohydrochlorin ferrochelatase (EC 4.99.1.4) / Uroporphyrinogen-III methyltransferase (EC 2.1.1.107)
Operon ptsH-ptsI
  Site: GCTGAATCGATTTACT at -231 (score 5)
  ptsH (Spro_3448): PTS family, Hpr protein, phosphohistidinoprotein-hexose phosphotransferase
  ptsI (Spro_3449): Phosphoenolpyruvate-protein phosphotransferase of PTS system (EC 2.7.3.9)
Operon epd-pgk-fbaA
  Site: GCTGAAGCGTTTCAGT at -211 (score 5.4)
  epd (Spro_3946): D-erythrose-4-phosphate dehydrogenase (EC 1.2.1.72)
  pgk (Spro_3945): Phosphoglycerate kinase (EC 2.7.2.3)
  fbaA (Spro_3944): Fructose-bisphosphate aldolase class II (EC 4.1.2.13)
Operon mtlA-mtlD-mtlR
  Site: GCTGGATCGTAACAAC at -64 (score 4)
  mtlA (Spro_0072): mannitol-specific PTS system, IIABC components
  mtlD (Spro_0073): mannitol-1-phosphate 5-dehydrogenase
  mtlR (Spro_0074): Mannitol operon repressor
Operon dctA
  Site: GCTGGCGCGTTTCAGC at -162 (score 4.6)
  dctA (Spro_0153): Aerobic C4-dicarboxylate transporter for fumarate, L-malate, D-malate, succunate, aspartate
Operon crp
  Site: GCTGAAGCGAGACAAC at -300 (score 4.4)
  crp (Spro_4580): Catabolite gene activator (cAMP receptor protein), CRP family
Operon icdA
  Site: GCTGAATCGTTTAACT at -177 (score 5.1)
  icdA (Spro_2025): Isocitrate dehydrogenase [NADP] (EC 1.1.1.42)
Operon nuoA-nuoB-nuoD-nuoE-nuoF-nuoG-nuoH-nuoI-nuoJ-nuoK-nuoL-nuoM-nuoN
  Site: ACTGACACGATTTAGC at -263 (score 4.3)
  nuoA (Spro_3308): NADH dehydrogenase I chain A
  nuoB (Spro_3307): NADH dehydrogenase I chain B
  nuoD (Spro_3306): NADH dehydrogenase I chain C,D
  nuoE (Spro_3305): NADH dehydrogenase I chain E
  nuoF (Spro_3304): NADH dehydrogenase I chain F
  nuoG (Spro_3303): NADH dehydrogenase I chain G
  nuoH (Spro_3302): NADH dehydrogenase I chain H
  nuoI (Spro_3301): NADH dehydrogenase I chain I
  nuoJ (Spro_3300): NADH dehydrogenase I chain J
  nuoK (Spro_3299): NADH dehydrogenase I chain K
  nuoL (Spro_3298): NADH dehydrogenase I chain L
  nuoM (Spro_3297): NADH dehydrogenase I chain M
  nuoN (Spro_3296): NADH dehydrogenase I chain N
Operon tpiA
  Site: GTTGAACCGGTTAAGC at -163 (score 4.2)
  tpiA (Spro_4805): Triosephosphate isomerase (EC 5.3.1.1)
Operon gapA-yeaD
  Site: ATTGACACGATTCCGC at -87 (score 3.7)
  gapA (Spro_2728): NAD-dependent glyceraldehyde-3-phosphate dehydrogenase (EC 1.2.1.12)
  yeaD (Spro_2729): Aldose 1-epimerase family protein YeaD
Operon gpmA
  Site: GCCTGAACGATTCAGC at -151 (score 4.1)
  gpmA (Spro_1288): Phosphoglycerate mutase (EC 5.4.2.1)
